Wortmannin sensitivity of deletion strains in the DNA replication and damage checkpoint pathway
Novel functions of the phosphatidylinositol metabolic pathway discovered by a chemical genomics screen with wortmannin. Amani Zewail, et al. Proc Natl Acad Sci U S A. 2003 Mar 18;100(6):3345-3350. PMC152295, F2

Wortmannin sensitivity of deletion strains in the DNA replication and damage checkpoint pathway. DNA replication block and DNA damage both trigger the MEC1-RAD53-DUN1 kinase cascade, leading to transcriptional activation of the RNR essential for DNA synthesis. The checkpoint proteins also signal effectors to slow cell cycle progression and allow time necessary for DNA repair. Green, wortmannin-resistant deletions; red, wortmannin-hypersensitive deletions.
